A drug group

Class
Anti-inflammatory
DG01504  Nonsteroidal anti-inflammatory drug (NSAID)
DG01908  Anti-inflammatory drug, propionic acid derivative

The drug group described above: Fenoprofen
KEGG drug group DG00754

Members
D02350  Fenoprofen (USAN/INN)
D00968  Fenoprofen calcium (JAN/USP)  <US>

Comment
ATC code: M01AE04
